Regulator: TFCP2 (transcription factor CP2)
Species: Homo sapiens
Database: CollecTRI2
Regulator class: DNA-binding transcription factor
Content: signed links from curated resources and from text mining of abstracts (ExTRI2); counts in brackets are statements of an increase or a decrease

Activated targets (28):
- AXIN2 (axin 2): ExTRI2; PMID 35710032
- BMP4 (bone morphogenetic protein 4): ExTRI2, GOA (2 up, 0 down); PMID 15232220, 37768068
- CD55 (CD55 molecule (Cromer blood group)): ExTRI2 (2 up, 0 down); PMID 36741376
- CDKN1A (cyclin dependent kinase inhibitor 1A): ExTRI2; PMID 26506241
- CPEB1 (cytoplasmic polyadenylation element binding protein 1): ExTRI2; PMID 33892791
- DNMT1 (DNA methyltransferase 1): ExTRI2; PMID 27845898
- FN1 (fibronectin 1): ExTRI2 (3 up, 0 down); PMID 21361876, 25609232
- FTL (ferritin light chain): ExTRI2 (2 up, 0 down); PMID 34765600
- GART (phosphoribosylglycinamide formyltransferase, phosphoribosylglycinamide synthetase, phosphoribosylaminoimidazole synthetase): ExTRI2, GEREDB; PMID 17902044
- GSK3B (glycogen synthase kinase 3 beta): ExTRI2, TRRUST; PMID 16973241, 16645641
- HBA1 (hemoglobin subunit alpha 1): NTNU Curated; PMID 18629613
- HMGCR (3-hydroxy-3-methylglutaryl-CoA reductase): ExTRI2; PMID 34804919
- ITGA2 (integrin subunit alpha 2): ExTRI2; PMID 35193647
- MAGEA11 (MAGE family member A11): ExTRI2; PMID 29423052
- MET (MET proto-oncogene, receptor tyrosine kinase): ExTRI2 (2 up, 0 down); PMID 22679558, 21703197
- NMI (N-myc and STAT interactor): ExTRI2; PMID 30521142
- ODC1 (ornithine decarboxylase 1): ExTRI2; PMID 15224348
- PAX6 (paired box 6): TRRUST; PMID 11574690
- RET (ret proto-oncogene): ExTRI2; PMID 21703197
- SAA1 (serum amyloid A1): GEREDB; PMID 10899169, 10455131
- SAA3P (serum amyloid A3, pseudogene): ExTRI2 (4 up, 0 down); PMID 10455131
- SMAD2 (SMAD family member 2): ExTRI2; PMID 35193647
- SPP1 (secreted phosphoprotein 1): ExTRI2, TRRUST, GEREDB (5 up, 0 down); PMID 20404171, 21703197, 22679558
- SRY (sex determining region Y): ExTRI2, TRRUST; PMID 19902333
- TF (transferrin): HTRI, TRRUST, SIGNOR, NTNU Curated, DoRothEA_A (6 up, 0 down); PMID 20796026
- TYMS (thymidylate synthetase): ExTRI2, TRRUST, GOA, GEREDB, NTNU Curated (6 up, 0 down); PMID 16973241, 19622726, 12089154, 10970859, 22679558, 19237534, 19556876, 20682773 and 1 more
- WNT5B (Wnt family member 5B): ExTRI2; PMID 37768068
- YAP1 (Yes1 associated transcriptional regulator): ExTRI2 (3 up, 0 down); PMID 29091762

Repressed targets (11):
- SELE (selectin E): ExTRI2; PMID 16450077
- APP (amyloid beta precursor protein): ExTRI2; PMID 31715236
- THY1 (Thy-1 cell surface antigen): ExTRI2; PMID 1533594
- MBOAT2 (membrane bound glycerophospholipid O-acyltransferase 2): ExTRI2; PMID 9575575
- CCNB1 (cyclin B1): ExTRI2; PMID 26313006
- ASIC2 (acid sensing ion channel subunit 2): ExTRI2 (0 up, 2 down); PMID 28725010
- ICAM1 (intercellular adhesion molecule 1): ExTRI2; PMID 16450077
- VCAM1 (vascular cell adhesion molecule 1): ExTRI2; PMID 16450077
- SULF1 (sulfatase 1): ExTRI2; PMID 37061003
- BTRC (beta-transducin repeat containing E3 ubiquitin protein ligase): ExTRI2; PMID 29091762
- IFNG (interferon gamma): GEREDB; PMID 10586050

Targets with no sign in the literature, given a positive sign by the database's default rules (17):
- A2M (alpha-2-macroglobulin): ExTRI2, TRRUST; PMID 10455131
- TJP1 (tight junction protein 1): ExTRI2; PMID 25609232
- FGA (fibrinogen alpha chain): TRRUST; PMID 10455131
- WT1 (WT1 transcription factor): ExTRI2, TRRUST; PMID 10455131
- LRP1 (LDL receptor related protein 1): ExTRI2; PMID 11001930
- EGF (epidermal growth factor): ExTRI2; PMID 32193292
- CYP2F1 (cytochrome P450 family 2 subfamily F member 1): ExTRI2, GEREDB; PMID 12598524
- CFH (complement factor H): ExTRI2; PMID 22679558
- PHGDH (phosphoglycerate dehydrogenase): ExTRI2; PMID 35421367
- TGFA (transforming growth factor alpha): ExTRI2; PMID 32193292
- CDKN2A (cyclin dependent kinase inhibitor 2A): HTRI; PMID 19340300
- MMP9 (matrix metallopeptidase 9): ExTRI2; PMID 22679558
- NFE2 (nuclear factor, erythroid 2): HTRI; PMID 16648487
- GATA1 (GATA binding protein 1): NTNU Curated; PMID 16648487
- AURKA (aurora kinase A): ExTRI2; PMID 28465536
- CRYAA (crystallin alpha A): GEREDB; PMID 9753426
- S100B (S100 calcium binding protein B): NTNU Curated; PMID 15304345
